ins-34
Organism: Caenorhabditis elegans

Receptors in cell-cell communication lists:
- daf-2 (Insulin-like receptor): listed by Armingol 2022; Insulin signaling; secreted; ILP to IGFR; literature supported